One subsystem of OptFlux repository model iTO977, a genome-scale metabolic model of Saccharomyces cerevisiae S288C: 4 reactions and 7 genes.

1. Trehalose-6-phosphate synthase, EC 2.4.1.15
   alpha-D-glucose 6-phosphate_C6H13O9P + UDP-glucose_C15H24N2O17P2 <-> UDP_C9H14N2O12P2 + alpha,alpha'-trehalose 6-phosphate_C12H23O14P  (cytoplasm)
   Genes: TPS1

2. Trehalose-phosphatase, EC 3.1.3.12
   alpha,alpha'-trehalose 6-phosphate_C12H23O14P <-> phosphate_H3O4P + alpha,alpha-trehalose_C12H22O11  (cytoplasm)
   Genes: TPS2

3. Vacuolar acid trehalase, EC 3.2.1.28
   alpha,alpha-trehalose_C12H22O11 -> 2 alpha-D-glucose_C6H12O6  (cytoplasm)
   Genes: (NTH2 or NTH1) or ATH1

4. Trehalose synthase complex regulatory subunit TPS3, EC 2.4.1.15
   alpha-D-glucose 6-phosphate_C6H13O9P + UDP-glucose_C15H24N2O17P2 -> UDP_C9H14N2O12P2 + alpha,alpha'-trehalose 6-phosphate_C12H23O14P  (cytoplasm)
   Genes: TSL1 or TPS3

Subsystem: Trehalose metabolism